ModelSEED biochemistry: EC 1.15.1

10 reactions.

rxn00206 | superoxide:superoxide oxidoreductase | 2 H+ + 2 O2- => O2 + H2O2 | EC 1.15.1.1; KEGG R00275; MetaCyc SUPEROX-DISMUT-RXN; BiGG SOD, SODe, SODr, SPODM, SPODMpp; Rhea 20696, 20697, 20698, 20699; also called Cu,Zn-SOD; Cu-Zn superoxide dismutase; Fe-SOD; Mn-SOD
rxn27269 | SOD-1 | 2 H+ + 2 O2- => O2 + H2O2 | EC 1.15.1.1; KEGG R00275; MetaCyc SUPEROX-DISMUT-RXN; BiGG SOD, SODe, SODr, SPODM, SPODMpp; Rhea 20696, 20697, 20698, 20699; also called Cu,Zn-SOD; Cu-Zn superoxide dismutase; Fe-SOD; Mn-SOD; obsolete duplicate of rxn00206, rxn27270, rxn27271, rxn27272, rxn30523, rxn32404
rxn27270 | SOD-1 | 2 H+ + 2 O2- => O2 + H2O2 | EC 1.15.1.1; KEGG R00275; MetaCyc SUPEROX-DISMUT-RXN; BiGG SOD, SODe, SODr, SPODM, SPODMpp; Rhea 20696, 20697, 20698, 20699; also called Cu,Zn-SOD; Cu-Zn superoxide dismutase; Fe-SOD; Mn-SOD; obsolete duplicate of rxn00206, rxn27269, rxn27271, rxn27272, rxn30523, rxn32404
rxn27271 | SOD-1 | 2 H+ + 2 O2- => O2 + H2O2 | EC 1.15.1.1; KEGG R00275; MetaCyc SUPEROX-DISMUT-RXN; BiGG SOD, SODe, SODr, SPODM, SPODMpp; Rhea 20696, 20697, 20698, 20699; also called Cu,Zn-SOD; Cu-Zn superoxide dismutase; Fe-SOD; Mn-SOD; obsolete duplicate of rxn00206, rxn27269, rxn27270, rxn27272, rxn30523, rxn32404
rxn27272 | SOD-1 | 2 H+ + 2 O2- => O2 + H2O2 | EC 1.15.1.1; KEGG R00275; MetaCyc SUPEROX-DISMUT-RXN; BiGG SOD, SODe, SODr, SPODM, SPODMpp; Rhea 20696, 20697, 20698, 20699; also called Cu,Zn-SOD; Cu-Zn superoxide dismutase; Fe-SOD; Mn-SOD; obsolete duplicate of rxn00206, rxn27269, rxn27270, rxn27271, rxn30523, rxn32404
rxn30523 | superoxide dismutase, extracellular | 2 H+ + 2 O2- => O2 + H2O2 | EC 1.15.1.1; KEGG R00275; MetaCyc SUPEROX-DISMUT-RXN; BiGG SOD, SODe, SODr, SPODM, SPODMpp; Rhea 20696, 20697, 20698, 20699; also called Cu,Zn-SOD; Cu-Zn superoxide dismutase; Fe-SOD; Mn-SOD; obsolete duplicate of rxn00206, rxn27269, rxn27270, rxn27271, rxn27272, rxn32404
rxn32404 | Superoxide dismutase | 2 H+ + 2 O2- => O2 + H2O2 | EC 1.15.1.1; KEGG R00275; MetaCyc SUPEROX-DISMUT-RXN; BiGG SOD, SODe, SODr, SPODM, SPODMpp; Rhea 20696, 20697, 20698, 20699; also called Cu,Zn-SOD; Cu-Zn superoxide dismutase; Fe-SOD; Mn-SOD; obsolete duplicate of rxn00206, rxn27269, rxn27270, rxn27271, rxn27272, rxn30523
rxn06958 | rubredoxin:superoxide oxidoreductase | 2 H+ + O2- + Reduced rubredoxin <=> H2O2 + Oxidized rubredoxin | EC 1.15.1.2; KEGG R05743; Rhea 21324, 21325, 21326, 21327; not balanced as written (CPDFORMERROR)
rxn17145 | rubredoxin:superoxide oxidoreductase | 2 H+ + O2- + Reduced-Rubredoxins <=> H2O2 + Oxidized-Rubredoxins | EC 1.15.1.2; MetaCyc 1.15.1.2-RXN; also called desulfoferrodoxin; neelaredoxin; superoxide reductase
rxn33644 | rubredoxin:superoxide oxidoreductase | 2 H+ + O2- + Reduced rubredoxin <=> H2O2 + Oxidized rubredoxin | EC 1.15.1.2; KEGG R05743; Rhea 21324, 21325, 21326, 21327; not balanced as written (CPDFORMERROR); obsolete duplicate of rxn06958